Relations of Homo sapiens SCML1 in Comparative Toxicogenomics Database, through Pathway Commons
Pathway Commons computed the links between genes from records about chemicals. Many just mean that two genes share a chemical or a treatment in the cited papers.

SCML1 has its expression controlled by INS [PMID 28628672]; NOG [PMID 27188386].
SCML1 is affected by (-)-epigallocatechin 3-gallate [PMID 22079256]; 3-isobutyl-1-methyl-7H-xanthine [PMID 28628672]; CGP 52608 [PMID 28238834]; Lactic Acid [PMID 30851411]; Selenium [PMID 19244175]; Vitamin E [PMID 19244175]; Zinc deficiency [PMID 18593933]; acrylamide [PMID 32763439]; aflatoxin B1 [PMID 27153756]; all-trans-retinoic acid [PMID 23724009]; avobenzone [PMID 31016361]; azathioprine [PMID 22623647]; belinostat [PMID 26272509, 27188386]; benzo[a]pyrene [PMID 27901495]; benzo[a]pyrene diol epoxide I [PMID 19150397]; bisphenol F [PMID 28628672]; copper(II) oxide [PMID 22077320]; copper(II) sulfate [PMID 19549813]; cyclosporin A [PMID 25562108]; dexamethasone [PMID 28628672]; dicrotophos [PMID 28302478]; dorsomorphin [PMID 27188386]; doxorubicin [PMID 29803840]; entinostat [PMID 27188386]; genistein [PMID 26865667].
SCML1 is affected by hydralazine [PMID 17183730]; indometacin [PMID 28628672]; methylmercury chloride [PMID 28001369]; naphthoquinone [PMID 23811387]; panobinostat [PMID 26272509, 27188386]; perfluorooctane-1-sulfonic acid [PMID 27153767]; polychlorobiphenyl [PMID 21334430]; potassium chromate [PMID 22079256]; sunitinib [PMID 31533062]; tert-butyl hydroperoxide [PMID 15336504]; trichostatin A [PMID 24935251, 26272509, 27188386, 28542535]; valproic acid [PMID 17183730, 19101580, 23179753, 24383497, 24935251, 25979313 and 4 more]; vorinostat [PMID 27188386].
SCML1 is in a complex with RORA.